Reaction: CPLX0-7650 = PD00444 + L-fuculose 1-phosphate
Not balanced or not checked.
Compounds:
- CPLX0-7650 (MNXM507131; seedM:cpd29122)
- PD00444 (MNXM588834; seedM:cpd29462)
- L-fuculose 1-phosphate (MNXM731750; chebi:57846), C6H11O8P, charge -2, SMILES C[C@H](O)[C@@H](O)[C@@H](O)C(=O)COP(=O)([O-])[O-]

The same reaction in each source database:
- ModelSEED: L-Fuculose1-phosphate + PD00444 = CPLX0-7650

Names: RXN0-5307.c

Source identifiers: ModelSEED rxn28702
MetaNetX MNXR178445
